Reaction: 2 a reduced ferredoxin [iron-sulfur] cluster (MNXM169) + 2 H(+) (MNXM1) + pentalen-13-ol (MNXM733311) + O2 (MNXM735438) = 2 an oxidized ferredoxin [iron-sulfur] cluster (MNXM178) + pentalen-13-al (MNXM733307) + 2 H2O (WATER)
Mass and charge balanced.
Compounds:
- a reduced ferredoxin [iron-sulfur] cluster (MNXM169; metacycM:Reduced-ferredoxins), Fe2S2*8, charge 1, SMILES [*][*][Fe+2]1([*][*])[S-2][Fe+3]([*][*])([*][*])[S-2]1
- H(+) (MNXM1; mnx:PROTON), H, charge 1, SMILES [H+]
- pentalen-13-ol (MNXM733311; chebi:63243), C15H24O, charge 0, SMILES C[C@@H]1CC[C@H]2C(CO)=C[C@@H]3CC(C)(C)C[C@@]132
- O2 (MNXM735438; chebi:15379), O2, charge 0, SMILES O=O
- an oxidized ferredoxin [iron-sulfur] cluster (MNXM178; metacycM:Oxidized-ferredoxins), Fe2S2*8, charge 2, SMILES [*][*][Fe+3]1([*][*])[S-2][Fe+3]([*][*])([*][*])[S-2]1
- pentalen-13-al (MNXM733307; chebi:63244), C15H22O, charge 0, SMILES C[C@@H]1CC[C@H]2C(C=O)=C[C@@H]3CC(C)(C)C[C@@]132
- H2O (WATER; mnx:WATER), H2O, charge 0, SMILES [H]O[H]

The same reaction in each source database:
- MetaCyc: pentalen-13-ol + 2 a reduced ferredoxin [iron-sulfur] cluster + 2 H+ + dioxygen => pentalen-13-al + 2 an oxidized ferredoxin [iron-sulfur] cluster + 2 H2O

Names: PtlI; pentalenene,NADPH:oxygen 13-oxidoreductase

Source identifiers: MetaCyc RXN-12650
MetaNetX MNXR150639
